MNXR96324: Benzoylsuccinyl-CoA thiolase

Reaction: succinyl-CoA (MNXM1104774) + benzoyl-CoA (MNXM1363941) = 2-succinylbenzoyl-CoA (MNXM726805) + CoA (MNXM727276)
Mass and charge balanced.
Compounds:
- succinyl-CoA (MNXM1104774; chebi:57292), C25H35N7O19P3S, charge -5, SMILES CC(C)(COP(=O)([O-])OP(=O)([O-])OC[C@H]1O[C@@H](N2C=NC3=C2N=CN=C3N)[C@H](O)[C@@H]1OP(=O)([O-])[O-])[C@@H](O)C(=O)NCCC(=O)NCCSC(=O)CCC(=O)[O-]
- benzoyl-CoA (MNXM1363941; chebi:57369), C28H36N7O17P3S, charge -4, SMILES CC(C)(COP(=O)([O-])OP(=O)([O-])OC[C@H]1O[C@@H](N2C=NC3=C2N=CN=C3N)[C@H](O)[C@@H]1OP(=O)([O-])[O-])[C@@H](O)C(=O)NCCC(=O)NCCSC(=O)C1=CC=CC=C1
- 2-succinylbenzoyl-CoA (MNXM726805; chebi:57364), C32H39N7O20P3S, charge -5, SMILES CC(C)(COP(=O)([O-])OP(=O)([O-])OC[C@H]1O[C@@H](N2C=NC3=C2N=CN=C3N)[C@H](O)[C@@H]1OP(=O)([O-])[O-])[C@@H](O)C(=O)NCCC(=O)NCCSC(=O)CCC(=O)C1=CC=CC=C1C(=O)[O-]
- CoA (MNXM727276; chebi:57287), C21H32N7O16P3S, charge -4, SMILES CC(C)(COP(=O)([O-])OP(=O)([O-])OC[C@H]1O[C@@H](N2C=NC3=C2N=CN=C3N)[C@H](O)[C@@H]1OP(=O)([O-])[O-])[C@@H](O)C(=O)NCCC(=O)NCCS

The same reaction in each source database:
- BiGG BSCT (Benzoylsuccinyl-CoA thiolase): Succinyl-CoA + Benzoyl-CoA = Coenzyme A + 4 H+ + O-Succinylbenzoyl-CoA
